# PTS-dependent dihydroxyacetone kinase, dihydroxyacetone-binding subunit dhaK (dhaK, b1200, UniProt P76015)

Organism: Escherichia coli K-12 MG1655
EC: 2.7.1.121
General function: Involved in glycerone kinase activity
Specific function: Dihydroxyacetone binding subunit of the dihydroxyacetone kinase, which is responsible for phosphorylating dihydroxyacetone. Binds covalently dihydroxyacetone in hemiaminal linkage. Acts also as a corepressor of dhaR by binding to its sensor domain, in the absence of dihydroxyacetone

## Metabolites
Adenosine triphosphate; ADP; Dihydroxyacetone; Dihydroxyacetone phosphate; Phosphoenolpyruvic acid; Pyruvic acid

## Gene Ontology
Function: catalytic activity; glycerone kinase activity; kinase activity; transferase activity; transferase activity, transferring phosphorus-containing groups
Process: alcohol metabolic process; alditol metabolic process; glycerol metabolic process; metabolic process; polyol metabolic process; small molecule metabolic process

## References
PMID 9278503, PMID 15476397, PMID 16738553, PMID 8905232, PMID 12813127